Equation: 2-methylpropanoyl-CoA = butanoyl-CoA
Left side:
- 2-methylpropanoyl-CoA [isobutyryl-CoA(4−)]: CHEBI:57338; formula C25H38N7O17P3S, charge -4; SMILES CC(C)C(=O)SCCNC(=O)CCNC(=O)[C@H](O)C(C)(C)COP(=O)([O-])OP(=O)([O-])OC[C@H]1O[C@@H](n2cnc3c(N)ncnc32)[C@H](O)[C@@H]1OP(=O)([O-])[O-]
Right side:
- butanoyl-CoA [butyryl-CoA(4−)]: CHEBI:57371; formula C25H38N7O17P3S, charge -4; SMILES CCCC(=O)SCCNC(=O)CCNC(=O)[C@H](O)C(C)(C)COP(=O)([O-])OP(=O)([O-])OC[C@H]1O[C@@H](n2cnc3c(N)ncnc32)[C@H](O)[C@@H]1OP(=O)([O-])[O-]
Reaction SMILES (left to right): CC(C)C(=O)SCCNC(=O)CCNC(=O)[C@H](O)C(C)(C)COP(=O)([O-])OP(=O)([O-])OC[C@H]1O[C@@H](N2C=NC3=C2N=CN=C3N)[C@H](O)[C@@H]1OP(=O)([O-])[O-]>>CCCC(=O)SCCNC(=O)CCNC(=O)[C@H](O)C(C)(C)COP(=O)([O-])OP(=O)([O-])OC[C@H]1O[C@@H](N2C=NC3=C2N=CN=C3N)[C@H](O)[C@@H]1OP(=O)([O-])[O-]
Status: approved, chemically balanced.

Enzymes curated in Swiss-Prot (4 proteins, 4 organisms):
- Cupriavidus metallidurans (strain ATCC 43123 / DSM 2839 / NBRC 102507 / CH34) (Ralstonia metallidurans): icmF (Q1LRY0; experimental; PMID:22167181)
- Geobacillus kaustophilus (strain HTA426): icmF (Q5KUG0; experimental; PMID:19864421, PMID:22167181)
- Nocardia farcinica (strain IFM 10152): icmF (Q5Z110; experimental; PMID:19864421)
- Paraburkholderia xenovorans (strain LB400): icmF (Q146L7; experimental; PMID:19864421)

Literature: PMID:19864421, PMID:22167181

Enzyme classification: EC 5.4.99.13, isobutyryl-CoA mutase
Gene Ontology function: GO:0047727 isobutyryl-CoA mutase activity
Cross-references: MetaCyc ISOBUTYRYL-COA-MUTASE-RXN; KEGG R01181
Comment: Cited in: "The Enzymic Interconversion of Isobutyryl and n-Butyrylcarba(dethia)-Coenzyme A: A Coenzyme-B12-dependent Carbon Skeleton Rearrangement." Brendelberger G, Retey J, Ashworth DM, Reynolds K, Willenbrock F, Robinson JA Angewandte Chemie International Edition in English 27(8);1089-1090,1988.
Rhea entry RHEA:13141.
